NSD1, nuclear receptor binding SET domain protein 1 (Homo sapiens)

Lipid-related gene in the LIPID MAPS Proteome Database (LMP004502). Gene ID 64324. UniProt Q96L73.

Synonyms: ARA267; KMT3B; SOTOS; SOTOS1; STO
Alternate names: histone-lysine N-methyltransferase, H3 lysine-36 and H4 lysine-20 specific; H3-K36-HMTase; H4-K20-HMTase; lysine N-methyltransferase 3B; NR-binding SET domain-containing protein; androgen receptor-associated coregulator 267; androgen receptor coactivator 267 kDa protein; androgen receptor-associated protein of 267 kDa; nuclear receptor-binding SET domain-containing protein 1
Map Location: 5q35
EC Number: 2.1.1.43
Summary: This gene encodes a protein containing a SET domain, 2 LXXLL motifs, 3 nuclear translocation signals (NLSs), 4 plant homeodomain (PHD) finger regions, and a proline-rich region. The encoded protein enhances androgen receptor (AR) transactivation, and this enhancement can be increased further in the presence of other androgen receptor associated coregulators. This protein may act as a nucleus-localized, basic transcriptional factor and also as a bifunctional transcriptional regulator. Mutations of this gene have been associated with Sotos syndrome and Weaver syndrome. One version of childhood acute myeloid leukemia is the result of a cryptic translocation with the breakpoints occurring within nuclear receptor-binding Su-var, enhancer of zeste, and trithorax domain protein 1 on chromosome 5 and nucleoporin, 98-kd on chromosome 11. Two transcript variants encoding distinct isoforms have been identified for this gene. [provided by RefSeq, Jul 2008]
Catalytic Activity: S-adenosyl-L-methionine + L-lysine-[histone] = S-adenosyl-L-homocysteine + N(6)-methyl-L-lysine-[histone].
Disease: Beckwith-Wiedemann syndrome (BWS) [MIM
Disease: Note=A chromosomal aberration involving NSD1 is found in an adult form of myelodysplastic syndrome (MDS). Insertion of NUP98 into NSD1 generates a NUP98-NSD1 fusion product.
Disease: Note=A chromosomal aberration involving NSD1 is found in childhood acute myeloid leukemia. Translocation t(5;11)(q35;p15.5) with NUP98.
Disease: Sotos syndrome 1 (SOTOS1) [MIM
Function: Histone methyltransferase. Preferentially methylates 'Lys-36' of histone H3 and 'Lys-20' of histone H4 (in vitro). Transcriptional intermediary factor capable of both negatively or positively influencing transcription, depending on the cellular context.
Similarity: Belongs to the class V-like SAM-binding methyltransferase superfamily. {ECO
Similarity: Contains 1 AWS domain. {ECO
Similarity: Contains 1 post-SET domain. {ECO
Similarity: Contains 1 SET domain. {ECO
Similarity: Contains 2 PWWP domains. {ECO
Similarity: Contains 4 PHD-type zinc fingers.
Subcellular Location: Nucleus. Chromosome .
Subunit: Interacts with the ligand-binding domains of RARA and THRA in the absence of ligand; in the presence of ligand the interaction is severely disrupted but some binding still occurs. Interacts with the ligand-binding domains of RXRA and ESRRA only in the presence of ligand. Interacts with ZNF496 (By similarity). Interacts with AR DNA- and ligand-binding domains. {ECO
Tissue Specificity: Expressed in the fetal/adult brain, kidney, skeletal muscle, spleen, and the thymus, and faintly in the lung.
KEGG pathways: Lysine degradation
GO function: androgen receptor binding (IDA); chromatin binding (ISS); estrogen receptor binding (ISS); histone methyltransferase activity (H3-K36 specific) (IDA); histone methyltransferase activity (H4-K20 specific) (ISS); retinoic acid receptor binding (ISS); retinoid X receptor binding (ISS); thyroid hormone receptor binding (ISS); transcription cofactor activity (IDA); transcription corepressor activity (ISS); zinc ion binding (IDA)
GO process: gastrulation with mouth forming second (IEA); histone H3-K36 methylation (IDA); histone H4-K20 methylation (ISS); histone methylation (ISS); negative regulation of transcription from RNA polymerase II promoter (ISS); positive regulation of transcription, DNA-templated (IDA); transcription, DNA-templated (IEA)
GO component: chromosome (IEA); nucleus (IEA)
Domains: AWS domain; PWWP domain; Post-SET domain; SET domain; Zinc finger, FYVE/PHD-type; Zinc finger, PHD-finger; Zinc finger, PHD-type; Zinc finger, PHD-type, conserved site; Zinc finger, RING-type; Zinc finger, RING/FYVE/PHD-type